MNXR120287: reaction in the MetaNetX namespace

Reaction: S-adenosyl-L-homocysteine + 9-N-methoxy-tryptophan + H(+) = S-adenosyl-L-methionine + 9-N-hydroxy-L-tryptophan
Mass and charge balanced.
Compounds:
- S-adenosyl-L-homocysteine (MNXM1102167; chebi:57856), C14H20N6O5S, charge 0, SMILES NC1=NC=NC2=C1N=CN2[C@@H]1O[C@H](CSCC[C@H]([NH3+])C(=O)[O-])[C@@H](O)[C@H]1O
- 9-N-methoxy-tryptophan (MNXM147393; metacycM:CPD-17973), C12H14N2O3, charge 0, SMILES CON1C=C(C[C@H]([NH3+])C(=O)[O-])C2=C1C=CC=C2
- H(+) (MNXM1; mnx:PROTON), H, charge 1, SMILES [H+]
- S-adenosyl-L-methionine (MNXM1363767; chebi:59789), C15H23N6O5S, charge 1, SMILES C[S+](CC[C@H]([NH3+])C(=O)[O-])C[C@H]1O[C@@H](N2C=NC3=C2N=CN=C3N)[C@H](O)[C@@H]1O
- 9-N-hydroxy-L-tryptophan (MNXM147890; metacycM:CPD-18080), C11H12N2O3, charge 0, SMILES [NH3+][C@@H](CC1=CN(O)C2=C1C=CC=C2)C(=O)[O-]
EC numbers: 2.1.1

The same reaction in each source database:
- MetaCyc RXN-16680: S-adenosyl-L-methionine + 9-N-hydroxy-L-tryptophan => 9-N-methoxy-tryptophan + S-adenosyl-L-homocysteine + H+
- ModelSEED rxn47986: S-Adenosyl-L-methionine + 9-N-hydroxy-L-tryptophan = S-Adenosyl-homocysteine + H+ + 9-N-methoxy-tryptophan
